MARCO: innate immunity interactions
Curated in InnateDB. Organism: Homo sapiens.

SCGB3A2 interacts with MARCO (physical association; SCGB3A2 dna). phage display, monocyte, histiocytic lymphoma cell, PMID 12847263